EC 3.4.22.28: picornain 3C (BRENDA) (part 6 of 7)
Reaction: Selective cleavage of Gln-/-Gly bond in the poliovirus polyprotein. In other picornavirus reactions Glu may be substituted for Gln, and Ser or Thr for Gly

Zeng, D.; Ma, Y.; Zhang, R.; Nie, Q.; Cui, Z.; Wang, Y.; Shang, L.; Yin, Z. Synthesis and structure-activity relationship of alpha-keto amides as enterovirus 71 3C protease inhibitors (2016), Bioorg. Med. Chem. Lett., 26, 1762-1766 .
Organisms: Enterovirus A71
IC50: 0.0063 mM for N-[(2S)-4-[(furan-2-ylmethyl)amino]-3,4-dioxo-1-[(3S)-2-oxopiperidin-3-yl]butan-2-yl]-Nalpha-[(2E)-3-phenylprop-2-enoyl]-L-phenylalaninamide (72 mM Tris, pH 7.0, 150 mM NaCl, 1 mM EDTA, 2 mM DTT, 10% glycerol, 30°C, substrate (2-(N-methylamino)benzoyl)-IEALFQGPPK(2,4-dinitrophenyl)-FR); 0.00783 mM for N-[(2S)-4-(benzylamino)-3,4-dioxo-1-[(3S)-2-oxopiperidin-3-yl]butan-2-yl]-Nalpha-[(2E)-3-phenylprop-2-enoyl]-L-phenylalaninamide (61 mM Tris, pH 7.0, 150 mM NaCl, 1 mM EDTA, 2 mM DTT, 10% glycerol, 30°C, substrate (2-(N-methylamino)benzoyl)-IEALFQGPPK(2,4-dinitrophenyl)-FR); 0.00821 mM for N-[(2S)-4-(butylamino)-3,4-dioxo-1-[(3S)-2-oxopiperidin-3-yl]butan-2-yl]-Nalpha-[(2E)-3-phenylprop-2-enoyl]-L-phenylalaninamide (58 mM Tris, pH 7.0, 150 mM NaCl, 1 mM EDTA, 2 mM DTT, 10% glycerol, 30°C, substrate (2-(N-methylamino)benzoyl)-IEALFQGPPK(2,4-dinitrophenyl)-FR); 0.00875 mM for N-[(2S)-3,4-dioxo-1-[(3S)-2-oxopyrrolidin-3-yl]-4-(propan-2-ylamino)butan-2-yl]-Nalpha-[(2E)-3-phenylprop-2-enoyl]-L-phenylalaninamide (52 mM Tris, pH 7.0, 150 mM NaCl, 1 mM EDTA, 2 mM DTT, 10% glycerol, 30°C, substrate (2-(N-methylamino)benzoyl)-IEALFQGPPK(2,4-dinitrophenyl)-FR); 0.0127 mM for N-[(2S)-4-(cyclohexylamino)-3,4-dioxo-1-[(3S)-2-oxopyrrolidin-3-yl]butan-2-yl]-Nalpha-[(2E)-3-phenylprop-2-enoyl]-L-phenylalaninamide (54 mM Tris, pH 7.0, 150 mM NaCl, 1 mM EDTA, 2 mM DTT, 10% glycerol, 30°C, substrate (2-(N-methylamino)benzoyl)-IEALFQGPPK(2,4-dinitrophenyl)-FR); 0.0176 mM for N-[(2S)-4-(butylamino)-3,4-dioxo-1-[(3S)-2-oxopyrrolidin-3-yl]butan-2-yl]-Nalpha-[(2E)-3-phenylprop-2-enoyl]-L-phenylalaninamide (53 mM Tris, pH 7.0, 150 mM NaCl, 1 mM EDTA, 2 mM DTT, 10% glycerol, 30°C, substrate (2-(N-methylamino)benzoyl)-IEALFQGPPK(2,4-dinitrophenyl)-FR); 0.02 mM for N-[(2S)-3,4-dioxo-1-[(3S)-2-oxopyrrolidin-3-yl]-4-(phenylamino)butan-2-yl]-Nalpha-[(2E)-3-phenylprop-2-enoyl]-L-phenylalaninamide (55 mM Tris, pH 7.0, 150 mM NaCl, 1 mM EDTA, 2 mM DTT, 10% glycerol, 30°C, substrate (2-(N-methylamino)benzoyl)-IEALFQGPPK(2,4-dinitrophenyl)-FR); 0.02 mM for N-[(2S)-4-(benzylamino)-3,4-dioxo-1-[(3S)-2-oxopyrrolidin-3-yl]butan-2-yl]-Nalpha-[(2E)-3-phenylprop-2-enoyl]-L-phenylalaninamide (56 mM Tris, pH 7.0, 150 mM NaCl, 1 mM EDTA, 2 mM DTT, 10% glycerol, 30°C, substrate (2-(N-methylamino)benzoyl)-IEALFQGPPK(2,4-dinitrophenyl)-FR); 0.02 mM for N-[(2S)-3,4-dioxo-1-[(3S)-2-oxopiperidin-3-yl]-4-(phenylamino)butan-2-yl]-Nalpha-[(2E)-3-phenylprop-2-enoyl]-L-phenylalaninamide (60 mM Tris, pH 7.0, 150 mM NaCl, 1 mM EDTA, 2 mM DTT, 10% glycerol, 30°C, substrate (2-(N-methylamino)benzoyl)-IEALFQGPPK(2,4-dinitrophenyl)-FR); 0.02 mM for N-[(2S)-4-(tert-butylamino)-3,4-dioxo-1-[(3S)-2-oxopiperidin-3-yl]butan-2-yl]-Nalpha-[(2E)-3-phenylprop-2-enoyl]-L-phenylalaninamide (66 mM Tris, pH 7.0, 150 mM NaCl, 1 mM EDTA, 2 mM DTT, 10% glycerol, 30°C, substrate (2-(N-methylamino)benzoyl)-IEALFQGPPK(2,4-dinitrophenyl)-FR); 0.02 mM for N-[(2S)-3,4-dioxo-1-[(3S)-2-oxopiperidin-3-yl]-4-(pentylamino)butan-2-yl]-Nalpha-[(2E)-3-phenylprop-2-enoyl]-L-phenylalaninamide (67 mM Tris, pH 7.0, 150 mM NaCl, 1 mM EDTA, 2 mM DTT, 10% glycerol, 30°C, substrate (2-(N-methylamino)benzoyl)-IEALFQGPPK(2,4-dinitrophenyl)-FR); 0.02 mM for N-[(2S)-4-(hexylamino)-3,4-dioxo-1-[(3S)-2-oxopiperidin-3-yl]butan-2-yl]-Nalpha-[(2E)-3-phenylprop-2-enoyl]-L-phenylalaninamide (68 mM Tris, pH 7.0, 150 mM NaCl, 1 mM EDTA, 2 mM DTT, 10% glycerol, 30°C, substrate (2-(N-methylamino)benzoyl)-IEALFQGPPK(2,4-dinitrophenyl)-FR); 0.02 mM for N-[(2S)-4-(dodecylamino)-3,4-dioxo-1-[(3S)-2-oxopiperidin-3-yl]butan-2-yl]-Nalpha-[(2E)-3-phenylprop-2-enoyl]-L-phenylalaninamide (69 mM Tris, pH 7.0, 150 mM NaCl, 1 mM EDTA, 2 mM DTT, 10% glycerol, 30°C, substrate (2-(N-methylamino)benzoyl)-IEALFQGPPK(2,4-dinitrophenyl)-FR); 0.02 mM for N-[(2S)-4-[(4-methylphenyl)amino]-3,4-dioxo-1-[(3S)-2-oxopiperidin-3-yl]butan-2-yl]-Nalpha-[(2E)-3-phenylprop-2-enoyl]-L-phenylalaninamide (70 mM Tris, pH 7.0, 150 mM NaCl, 1 mM EDTA, 2 mM DTT, 10% glycerol, 30°C, substrate (2-(N-methylamino)benzoyl)-IEALFQGPPK(2,4-dinitrophenyl)-FR)
IC50: 0.02 mM for N-[(2S)-4-[(4-nitrophenyl)amino]-3,4-dioxo-1-[(3S)-2-oxopiperidin-3-yl]butan-2-yl]-Nalpha-[(2E)-3-phenylprop-2-enoyl]-L-phenylalaninamide (71 mM Tris, pH 7.0, 150 mM NaCl, 1 mM EDTA, 2 mM DTT, 10% glycerol, 30°C, substrate (2-(N-methylamino)benzoyl)-IEALFQGPPK(2,4-dinitrophenyl)-FR)
Names used: 3C protease; 3Cpro; EV71 3Cpro

Zhang, Q.; Cao, R.; Liu, A.; Lei, S.; Li, Y.; Yang, J.; Li, S.; Xiao, J. Design, synthesis and evaluation of 2,2-dimethyl-1,3-dioxolane derivatives as human rhinovirus 3C protease inhibitors (2017), Bioorg. Med. Chem. Lett., 27, 4061-4065 .
Organisms: Human rhinovirus sp.
Protein: HRV
Inhibitors (-): (4R,5R)-N-(1,3-benzothiazol-2-yl)-2,2-dimethyl-5-[(4-phenylpiperazin-1-yl)carbonyl]-1,3-dioxolane-4-carboxamide (82.47% inhibition at 0.1 mM; complete inhibition at 0.1 mM); (4R,5R)-N-(1,3-benzothiazol-2-yl)-2,2-dimethyl-5-[[4-(3-methylbenzyl)piperazin-1-yl]carbonyl]-1,3-dioxolane-4-carboxamide (78.74% inhibition at 0.1 mM; 84.20% inhibition at 0.1 mM); (4R,5R)-N-(1,3-benzothiazol-2-yl)-2,2-dimethyl-5-[[4-(pyridin-2-yl)piperazin-1-yl]carbonyl]-1,3-dioxolane-4-carboxamide (85.35% inhibition at 0.1 mM; 97.80% inhibition at 0.1 mM); (4R,5R)-N-(1,3-benzothiazol-2-yl)-5-[(4-benzylpiperazin-1-yl)carbonyl]-2,2-dimethyl-1,3-dioxolane-4-carboxamide (67.80% inhibition at 0.1 mM; 85.51% inhibition at 0.1 mM, molecular docking study using the HRV 3C protease structure, PDB ID 1CQQ); (4R,5R)-N-(1,3-benzothiazol-2-yl)-5-[[4-(2-cyanophenyl)piperazin-1-yl]carbonyl]-2,2-dimethyl-1,3-dioxolane-4-carboxamide (56.36% inhibition at 0.1 mM; complete inhibition at 0.1 mM); (4R,5R)-N-(1,3-benzothiazol-2-yl)-N'-[2-[(3-methoxyphenyl)amino]ethyl]-2,2-dimethyl-1,3-dioxolane-4,5-dicarboxamide (99.91% inhibition at 0.1 mM); (4R,5R)-N-(1,3-benzothiazol-2-yl)-N'-[2-[(4-methoxyphenyl)amino]ethyl]-2,2-dimethyl-1,3-dioxolane-4,5-dicarboxamide (85.22% inhibition at 0.1 mM); (4R,5R)-N4-(2-((3-methoxyphenyl)amino)ethyl)-2,2-dimethyl-N5-(naphthalen-2-yl)-1,3-dioxolane-4,5-dicarboxamide (80.56% inhibition at 0.1 mM); design, synthesis, and evaluation of 2,2-dimethyl-1,3-dioxolane derivatives as human rhinovirus 3C protease inhibitors. Virtual screening. Structure-function analysis, docking studies
IC50: 0.01 mM for (4R,5R)-N-(1,3-benzothiazol-2-yl)-2,2-dimethyl-5-[(4-phenylpiperazin-1-yl)carbonyl]-1,3-dioxolane-4-carboxamide (above, pH and temperature not specified in the publication); 0.01 mM for (4R,5R)-N-(1,3-benzothiazol-2-yl)-2,2-dimethyl-5-[[4-(3-methylbenzyl)piperazin-1-yl]carbonyl]-1,3-dioxolane-4-carboxamide (above, pH and temperature not specified in the publication); 0.01 mM for (4R,5R)-N-(1,3-benzothiazol-2-yl)-2,2-dimethyl-5-[[4-(pyridin-2-yl)piperazin-1-yl]carbonyl]-1,3-dioxolane-4-carboxamide (above, pH and temperature not specified in the publication); 0.01 mM for (4R,5R)-N-(1,3-benzothiazol-2-yl)-5-[(4-benzylpiperazin-1-yl)carbonyl]-2,2-dimethyl-1,3-dioxolane-4-carboxamide (above, pH and temperature not specified in the publication); 0.01 mM for (4R,5R)-N-(1,3-benzothiazol-2-yl)-5-[[4-(2-cyanophenyl)piperazin-1-yl]carbonyl]-2,2-dimethyl-1,3-dioxolane-4-carboxamide (above, pH and temperature not specified in the publication); 0.01 mM for (4R,5R)-N-(1,3-benzothiazol-2-yl)-N'-[2-[(4-methoxyphenyl)amino]ethyl]-2,2-dimethyl-1,3-dioxolane-4,5-dicarboxamide (above, pH and temperature not specified in the publication); 0.01 mM for (4R,5R)-N4-(2-((3-methoxyphenyl)amino)ethyl)-2,2-dimethyl-N5-(naphthalen-2-yl)-1,3-dioxolane-4,5-dicarboxamide (above, pH and temperature not specified in the publication); 2.5 mM for (4R,5R)-N-(1,3-benzothiazol-2-yl)-5-[[4-(2-cyanophenyl)piperazin-1-yl]carbonyl]-2,2-dimethyl-1,3-dioxolane-4-carboxamide (pH and temperature not specified in the publication); 8.28 mM for (4R,5R)-N-(1,3-benzothiazol-2-yl)-N'-[2-[(3-methoxyphenyl)amino]ethyl]-2,2-dimethyl-1,3-dioxolane-4,5-dicarboxamide (pH and temperature not specified in the publication); 8.57 mM for (4R,5R)-N-(1,3-benzothiazol-2-yl)-2,2-dimethyl-5-[(4-phenylpiperazin-1-yl)carbonyl]-1,3-dioxolane-4-carboxamide (pH and temperature not specified in the publication); 10.62 mM for (4R,5R)-N-(1,3-benzothiazol-2-yl)-2,2-dimethyl-5-[[4-(pyridin-2-yl)piperazin-1-yl]carbonyl]-1,3-dioxolane-4-carboxamide (pH and temperature not specified in the publication)
Function: physiological function (the maturation and replication of this virus entirely depend on the activity of a virus-encoded 3C protease)
Application: drug development (3C protease is regarded as an attractive target for the treatment of HRV infections)
Names used: 3C protease

Namoto, K.; Sirockin, F.; Sellner, H.; Wiesmann, C.; Villard, F.; Moreau, R.J.; Valeur, E.; Paulding, S.C.; Schleeger, S.; Schipp, K.; Loup, J.; Andrews, L.; Swale, R.; Robinson, M.; Farady, C.J. Structure-based design and synthesis of macrocyclic human rhinovirus 3C protease inhibitors (2018), Bioorg. Med. Chem. Lett., 28, 906-909 .
Organisms: Rhinovirus B14
Protein: HRV-14
Inhibitors (-): ethyl (2E)-3-[(2S,5S,14S)-2-(4-fluorobenzyl)-9-methyl-14-[[(5-methyl-1,2-oxazol-3-yl)carbonyl]amino]-3,8,15-trioxo-1,4,9-triazacyclopentadecan-5-yl]prop-2-enoate; ethyl (2E,4S)-4-([(2S)-2-[3-[[(5-methyl-1,2-oxazol-3-yl)carbonyl]amino]-2-oxopyridin-1(2H)-yl]pent-4-ynoyl]amino)-5-[(3S)-2-oxopyrrolidin-3-yl]pent-2-enoate; design and synthesis of macrocyclic inhibitors of human rhinovirus 3C protease, overview. Macrocyclization is a good way to improve the potency and ADME properties of peptidomimetics. Cyclization of peptidomimetic molecules can lead to increased potency by picking up additional interactions on the protein surface and reducing the entropic penalty inherent in binding a peptide-like structure to a protein; N-[(2S,5S,14S)-2-(4-fluorobenzyl)-5-formyl-3,8,15-trioxo-1,4,9-triazacyclopentadecan-14-yl]-5-methyl-1,2-oxazole-3-carboxamide; N-[(2S,5S,14S)-2-(4-fluorobenzyl)-5-formyl-9-methyl-3,8,15-trioxo-1,4,9-triazacyclopentadecan-14-yl]-5-methyl-1,2-oxazole-3-carboxamide (crystal structure of 4 in complex with HRV2 3C protease (PDB ID 6FFS)); N-[(2S,5S,14S)-5-[azetidin-1-yl(oxo)acetyl]-2-(4-fluorobenzyl)-9-methyl-3,8,15-trioxo-1,4,9-triazacyclopentadecan-14-yl]-5-methyl-1,2-oxazole-3-carboxamide; N-[(3S,12S,16S,17aS)-3-formyl-7-methyl-1,6,13-trioxo-16-phenylhexadecahydro-1H-pyrrolo[1,2-a][1,4,9]triazacyclopentadecin-12-yl]-5-methyl-1,2-oxazole-3-carboxamide; N-[(4S,7S,10S,17aR)-7-(4-fluorobenzyl)-10-formyl-1,5,8,13-tetraoxohexadecahydro-1H-pyrrolo[1,2-a][1,4,8,11]tetraazacyclopentadecin-4-yl]-5-methyl-1,2-oxazole-3-carboxamide; N-[(5-methyl-1,2-oxazol-3-yl)carbonyl]-L-leucyl-N-[(2S)-1-(acetylamino)-3-oxopropan-2-yl]-4-fluoro-L-phenylalaninamide; N-[(5S,8S,11S)-8-(4-fluorobenzyl)-11-formyl-2,6,9,14-tetraoxooctadecahydropyrrolo[2,1-k][1,4,8,12]tetraazacyclohexadecin-5-yl]-5-methyl-1,2-oxazole-3-carboxamide; N-[(5S,8S,11S,13E,17S)-8-(4-fluorobenzyl)-5-formyl-2,7,10-trioxo-16-oxa-1,6,9-triazabicyclo[15.2.1]icos-13-en-11-yl]-5-methyl-1,2-oxazole-3-carboxamide; N-[(5S,8S,11S,13Z,19S)-8-(4-fluorobenzyl)-5-formyl-2,7,10-trioxo-18-oxa-1,6,9-triazabicyclo[17.2.1]docos-13-en-11-yl]-5-methyl-1,2-oxazole-3-carboxamide; N-[(5S,8S,11S,17S)-8-(4-fluorobenzyl)-5-formyl-2,7,10,16-tetraoxo-1,6,9,15-tetraazabicyclo[15.2.1]icos-11-yl]-5-methyl-1,2-oxazole-3-carboxamide; N-[(6S,9S,12S)-9-(4-fluorobenzyl)-12-formyl-1-methyl-3,7,10,15-tetraoxo-1,4,8,11-tetraazacyclopentadecan-6-yl]-5-methyl-1,2-oxazole-3-carboxamide; N-[(7S,10S,13S)-10-(4-fluorobenzyl)-7-formyl-3-methyl-4,9,12-trioxo-3,8,11-triazabicyclo[12.3.1]octadeca-1(18),14,16-trien-13-yl]-5-methyl-1,2-oxazole-3-carboxamide; N-[(7S,10S,13S)-10-(4-fluorobenzyl)-7-formyl-4,9,12-trioxo-3,8,11-triazabicyclo[12.3.1]octadeca-1(18),14,16-trien-13-yl]-5-methyl-1,2-oxazole-3-carboxamide; rupintrivir
IC50: 0.000002 mM for N-[(5S,8S,11S)-8-(4-fluorobenzyl)-11-formyl-2,6,9,14-tetraoxooctadecahydropyrrolo[2,1-k][1,4,8,12]tetraazacyclohexadecin-5-yl]-5-methyl-1,2-oxazole-3-carboxamide (pH 7.4, temperature not specified); 0.000002 mM for N-[(5S,8S,11S,13E,17S)-8-(4-fluorobenzyl)-5-formyl-2,7,10-trioxo-16-oxa-1,6,9-triazabicyclo[15.2.1]icos-13-en-11-yl]-5-methyl-1,2-oxazole-3-carboxamide (pH 7.4, temperature not specified); 0.000002 mM for N-[(7S,10S,13S)-10-(4-fluorobenzyl)-7-formyl-4,9,12-trioxo-3,8,11-triazabicyclo[12.3.1]octadeca-1(18),14,16-trien-13-yl]-5-methyl-1,2-oxazole-3-carboxamide (pH 7.4, temperature not specified); 0.000003 mM for N-[(5S,8S,11S,17S)-8-(4-fluorobenzyl)-5-formyl-2,7,10,16-tetraoxo-1,6,9,15-tetraazabicyclo[15.2.1]icos-11-yl]-5-methyl-1,2-oxazole-3-carboxamide (pH 7.4, temperature not specified); 0.000006 mM for N-[(6S,9S,12S)-9-(4-fluorobenzyl)-12-formyl-1-methyl-3,7,10,15-tetraoxo-1,4,8,11-tetraazacyclopentadecan-6-yl]-5-methyl-1,2-oxazole-3-carboxamide (pH 7.4, temperature not specified); 0.000007 mM for N-[(2S,5S,14S)-2-(4-fluorobenzyl)-5-formyl-3,8,15-trioxo-1,4,9-triazacyclopentadecan-14-yl]-5-methyl-1,2-oxazole-3-carboxamide (pH 7.4, temperature not specified); 0.000008 mM for N-[(3S,12S,16S,17aS)-3-formyl-7-methyl-1,6,13-trioxo-16-phenylhexadecahydro-1H-pyrrolo[1,2-a][1,4,9]triazacyclopentadecin-12-yl]-5-methyl-1,2-oxazole-3-carboxamide (pH 7.4, temperature not specified); 0.000018 mM for N-[(2S,5S,14S)-2-(4-fluorobenzyl)-5-formyl-9-methyl-3,8,15-trioxo-1,4,9-triazacyclopentadecan-14-yl]-5-methyl-1,2-oxazole-3-carboxamide (pH 7.4, temperature not specified); 0.000035 mM for N-[(4S,7S,10S,17aR)-7-(4-fluorobenzyl)-10-formyl-1,5,8,13-tetraoxohexadecahydro-1H-pyrrolo[1,2-a][1,4,8,11]tetraazacyclopentadecin-4-yl]-5-methyl-1,2-oxazole-3-carboxamide (50 pH 7.4, temperature not specified); 0.000063 mM for N-[(5-methyl-1,2-oxazol-3-yl)carbonyl]-L-leucyl-N-[(2S)-1-(acetylamino)-3-oxopropan-2-yl]-4-fluoro-L-phenylalaninamide (pH 7.4, temperature not specified); 0.000753 mM for N-[(7S,10S,13S)-10-(4-fluorobenzyl)-7-formyl-3-methyl-4,9,12-trioxo-3,8,11-triazabicyclo[12.3.1]octadeca-1(18),14,16-trien-13-yl]-5-methyl-1,2-oxazole-3-carboxamide (pH 7.4, temperature not specified); 0.0032 mM for ethyl (2E,4S)-4-([(2S)-2-[3-[[(5-methyl-1,2-oxazol-3-yl)carbonyl]amino]-2-oxopyridin-1(2H)-yl]pent-4-ynoyl]amino)-5-[(3S)-2-oxopyrrolidin-3-yl]pent-2-enoate (pH 7.4, temperature not specified); 0.00384 mM for N-[(2S,5S,14S)-5-[azetidin-1-yl(oxo)acetyl]-2-(4-fluorobenzyl)-9-methyl-3,8,15-trioxo-1,4,9-triazacyclopentadecan-14-yl]-5-methyl-1,2-oxazole-3-carboxamide (pH 7.4, temperature not specified); 0.00737 mM for ethyl (2E)-3-[(2S,5S,14S)-2-(4-fluorobenzyl)-9-methyl-14-[[(5-methyl-1,2-oxazol-3-yl)carbonyl]amino]-3,8,15-trioxo-1,4,9-triazacyclopentadecan-5-yl]prop-2-enoate (pH 7.4, temperature not specified)
Names used: 3C protease

Loetzerich, M.; Roulin, P.S.; Boucke, K.; Witte, R.; Georgiev, O.; Greber, U.F. Rhinovirus 3C protease suppresses apoptosis and triggers caspase-independent cell death (2018), Cell Death Dis., 9, 272 .
Organisms: rhinovirus A16
Protein: HRV-A16
Natural substrates and products: receptor-interacting protein kinase 1 + H2O -> ? (cleavage of the RIPK1 death-domain, and generation of N-terminal RIPK1 fragments)
Substrates and products: receptor-interacting protein kinase 1 + H2O -> ? (in vitro cleavage of RIPK1 by 3Cpro in HeLa cell extracts, cleavage of the RIPK1 death-domain, and generation of N-terminal RIPK1 fragments. The middle p62/SQSTM1 binding domain of RIPK1 contains three strictly defined HRV 3Cpro consensus motifs [AVNTPISQ]-x-x-Q-[GNSA]-[PLDIQEVAN] at Q401, Q464, and Q573. 3Cpro cleaves parts of the middle domain and the C-terminus of RIPK1. Enzyme 3Cpro generates a 60 kDa N-terminal RIPK1 fragment)
Inhibitors (-): AG7088 (3Cpro specific inhibitor, late addition of AG7088 to HeLa cells inhibits production of HRV-A16. Inhibition of 3Cpro by AG7088 early in infection (prior to onset of virion production) has stronger effects than late addition, due to inhibition of poly-protein processing); no inhibition by benzyloxycarbonyl-VAD-(O-methyl)-fluoromethylketone or QVD
Function: malfunction (poly I:C or puromycin-induced apoptosis is inhibited by pan-caspase inhibitors QVD or benzyloxycarbonyl-VAD-(O-methyl)-fluoromethylketone (zVADfmk) but not by the necroptosis inhibitor necrostatin 1 (NEC-1) or 3Cpro inhibitor AG7088. Catalytically inactive 3Cpro induces apoptosis, albeit to a lesser extent than poly I:C. The selective 3Cpro inhibitor AG7088 completely abrogates RIPK1 processing, and blocks viral replication as indicated by the lack of VP2); metabolism (in HRV-A16 infection, the RIPK1 complex is substantially altered due to 3Cpro, and consists of the 60 kDa RIPK1 fragment, procaspase-8, 3ABC and/or active 3Cpro and p62/SQSTM1); 3Cpro and 3C precursors are found to coimmuno-precipitate with receptor-interacting protein kinase 1 (RIPK1) cleaving the RIPK1 death-domain, and generating N-terminal RIPK1 fragments; physiological function (3Cpro controls cell death programs. 3Cpro and its precursors are key enzymes for processing the enteroviral poly-protein. 3Cpro cleaves the death kinase RIPK1, and precludes apoptotic and necroptotic cell death. Rhinoviruses suppress apoptosis and necroptosis, and release progeny by an alternative cell death pathway, which is controlled by viral proteases modifying innate immune complexes. The impairment of dsRNA-induced apoptosis late in infection is controlled by the viral 3C-protease (3Cpro), which disrupts RIPK1-TRIF/FADD/SQSTM1 immune-complexes. The expression of 3Cpro suppresses annexin V signals induced by poly I:C, whereas catalytically inactive 3Cpro induces apoptosis, albeit to a lesser extent than poly I:C. Important role of 3Cpro in suppressing apoptosis of host cells. Catalytically active 3Cpro suppresses apoptosis and enhances cell lysis in absence of other viral factors. 3Cpro generates a 60 kDa N-terminal RIPK1 fragment, and supports HRV-A16 titer production late in infection. Binding of 3ABC and 3Cpro to RIPK1-containing immuno-complexes and proteolytic processing of RIPK1 by 3Cpro interfer with death signaling)
Source tissue: HRV-A16 virus in infected HeLa cells
Names used: 3C-protease; 3Cpro; rhinovirus 3C protease

Kassem, A.F.; Batran, R.Z.; Abbas, E.M.H.; Elseginy, S.A.; Shaheen, M.N.F.; Elmahdy, E.M. New 4-phenylcoumarin derivatives as potent 3C protease inhibitors design, synthesis, anti-HAV effect and molecular modeling (2019), Eur. J. Med. Chem., 168, 447-460 .
Organisms: Hepatovirus A, Human rhinovirus sp.
Protein: HAV [Hepatovirus A]; HRV [Human rhinovirus sp.]
Substrates and products: dabcyl-GLRTQSND + H2O -> ? (fluorogenic peptide substrate) [Hepatovirus A]
Inhibitors (-): 1-(2-(2-oxo-4-phenyl-2H-chromen-7-yloxy)acetyl)-4-ethylthiosemicarbazide (enzyme binding and protein interactions analysis) [Hepatovirus A, Human rhinovirus sp.]; 1-(2-(2-oxo-4-phenyl-2H-chromen-7-yloxy)acetyl)-4-methylthiosemicarbazide [Hepatovirus A]; 2-(2-oxo-4-phenyl-2H-chromen-7-yloxy)-N'-(1-(4-bromophenyl)ethylidene)acetohydrazide (enzyme binding and protein interactions analysis) [Hepatovirus A]; 2-(2-oxo-4-phenyl-2H-chromen-7-yloxy)-N'-(1-(4-chlorophenyl)ethylidene)acetohydrazide (enzyme binding and protein interactions analysis) [Hepatovirus A, Human rhinovirus sp.]; 2-(2-oxo-4-phenyl-2H-chromen-7-yloxy)-N'-(1-phenylethylidene)acetohydrazide [Hepatovirus A]; 2-(2-oxo-4-phenyl-2H-chromen-7-yloxy)-N'-(1-phenylethylidene)acetohydrazide (enzyme binding and protein interactions analysis) [Human rhinovirus sp.]; 2-(2-oxo-4-phenyl-2H-chromen-7-yloxy)-N'-(2-oxoindolin-3-ylidene)acetohydrazide [Hepatovirus A]; 2-(2-oxo-4-phenyl-2H-chromen-7-yloxy)-N'-(5-bromo-2-oxoindolin-3-ylidene)acetohydrazide [Hepatovirus A]; 2-(2-oxo-4-phenyl-2H-chromen-7-yloxy)-N'-(5-chloro-2-oxoindolin-3-ylidene)acetohydrazide [Hepatovirus A]; 2-[(2-oxo-4-phenyl-2H-chromen-7-yl)oxy]acetohydrazide [Hepatovirus A]; 4-phenyl-7-[(5-thioxo-4,5-dihydro-1,3,4-oxadiazol-2-yl)methoxy]-2H-chromen-2-one [Hepatovirus A]; 7-((4-ethyl-5-thioxo-1,2,4-triazol-3-yl)methoxy)-4-phenyl-2H-chromen-2-one [Hepatovirus A]; 7-((4-methyl-5-thioxo-1,2,4-triazol-3-yl)methoxy)-4-phenyl-2H-chromen-2-one [Hepatovirus A]; 7-((5-(2-(diethylamino)ethylthio)-1,3,4-oxadiazol-2-yl)methoxy)-4-phenyl-2H-chromen-2-one [Hepatovirus A]; 7-((5-(2-(dimethylamino)ethylthio)-1,3,4-oxadiazol-2-yl)methoxy)-4-phenyl-2H-chromen-2-one [Hepatovirus A]; 7-((5-(2-morpholinoethylthio)-1,3,4-oxadiazol-2-yl)methoxy)-4-phenyl-2H-chromen-2-one [Hepatovirus A]; 7-((5-(2-morpholinoethylthio)-4-ethyl-4H-1,2,4-triazol-3-yl) methoxy)-4-phenyl-2H-chromen-2-one [Hepatovirus A]; 7-((5-(ethylamino)-1,3,4-thiadiazol-2-yl)methoxy)-4-phenyl-2H-chromen-2-one [Hepatovirus A]; 7-((5-(methylamino)-1,3,4-thiadiazol-2-yl)methoxy)-4-phenyl-2H-chromen-2-one [Hepatovirus A]; 7-(2-(3,5-dimethyl-1H-pyrazol-1-yl)-2-oxoethoxy)-4-phenyl-2H-chromen-2-one [Hepatovirus A]; 7-hydroxy-4-phenyl-2H-chromen-2-one [Hepatovirus A]; 7-[(4-amino-5-sulfanyl-4H-1,2,4-triazol-3-yl)methoxy]-4-phenyl-2H-chromen-2-one [Hepatovirus A]; acyclovir [Hepatovirus A, Human rhinovirus sp.]; ethyl [(2-oxo-4-phenyl-2H-chromen-7-yl)oxy]acetate [Hepatovirus A]; a series of 4-phenylcoumarin derivatives is designed and synthesized starting from (2-oxo-4-phenyl-2H-chromen-7-yloxy) acetic acid hydrazide. Evaluation of the target compounds for their antiviral activity against hepatitis A virus reveals that 4-phenylcoumarin derivatives are potent 3C protease inhibitors, anti-HAV effect and molecular modeling, 3D-pharmacophore and quantitative structure activity relationship (QSAR) models, overview. The ethylthiosemicarbazide derivative is the most potent virucidal agent and the Schiff's bases cause the highest virustatic effects against viral adsorption and replication, respectively. Docking within the pocket site of HAV 3C protease (using the structure with PDB ID 2HAL) illustrates a strong H-profile with the key amino acids Gly170 and Cys172 similar to the co-crystallized ligand. Generation of pharmacophore and quantitative structure activity relationship (QSAR) models. Cytotoxicity and antiviral effect of the synthesized compounds on HAV 3C protease, detailed overview [Hepatovirus A]; a series of 4-phenylcoumarin derivatives is designed and synthesized starting from (2-oxo-4-phenyl-2Hchromen-7-yloxy) acetic acid 2-[(2-oxo-4-phenyl-2H-chromen-7-yl)oxy]acetohydrazide. Evaluation of the target compounds for their antiviral activity against hepatitis A virus reveals that 4-phenylcoumarin derivatives are potent 3C protease inhibitors, anti-HRV effect and molecular modeling, 3D-pharmacophore and quantitative structure activity relationship (QSAR) models, overview. The ethylthiosemicarbazide derivative is the most potent virucidal agent and the Schiff's bases cause the highest virustatic effects against viral adsorption and replication, respectively. Generation of pharmacophore and quantitative structure activity relationship (QSAR) models [Human rhinovirus sp.]
Inhibitors (-): N-(1,3-dioxo-1,3-dihydro-2H-isoindol-2-yl)-2-[(2-oxo-4-phenyl-2H-chromen-7-yl)oxy]acetamide [Hepatovirus A]
Ki: 0.000104 mM for 2-(2-oxo-4-phenyl-2H-chromen-7-yloxy)-N'-(1-(4-chlorophenyl)ethylidene)acetohydrazide (pH 7.5, 37°C) [Hepatovirus A]; 0.000217 mM for 2-(2-oxo-4-phenyl-2H-chromen-7-yloxy)-N'-(1-(4-bromophenyl)ethylidene)acetohydrazide (pH 7.5, 37°C) [Hepatovirus A]; 0.001903 mM for 1-(2-(2-oxo-4-phenyl-2H-chromen-7-yloxy)acetyl)-4-ethylthiosemicarbazide (pH 7.5, 37°C) [Hepatovirus A]
IC50: 0.00413 mM for 2-(2-oxo-4-phenyl-2H-chromen-7-yloxy)-N'-(1-phenylethylidene)acetohydrazide (pH 7.5, 37°C) [Human rhinovirus sp.]; 0.00594 mM for 2-(2-oxo-4-phenyl-2H-chromen-7-yloxy)-N'-(1-(4-chlorophenyl)ethylidene)acetohydrazide (pH 7.5, 37°C) [Hepatovirus A]; 0.0063 mM for 2-(2-oxo-4-phenyl-2H-chromen-7-yloxy)-N'-(1-(4-chlorophenyl)ethylidene)acetohydrazide (pH 7.5, 37°C) [Human rhinovirus sp.]; 0.00719 mM for 2-(2-oxo-4-phenyl-2H-chromen-7-yloxy)-N'-(1-(4-bromophenyl)ethylidene)acetohydrazide (pH 7.5, 37°C) [Hepatovirus A]; 0.0161 mM for 1-(2-(2-oxo-4-phenyl-2H-chromen-7-yloxy)acetyl)-4-ethylthiosemicarbazide (pH 7.5, 37°C) [Human rhinovirus sp.]; 0.01778 mM for 1-(2-(2-oxo-4-phenyl-2H-chromen-7-yloxy)acetyl)-4-ethylthiosemicarbazide (pH 7.5, 37°C) [Hepatovirus A]
pH optimum: 7.5 (assay at) [Hepatovirus A, Human rhinovirus sp.]
Temperature optimum: 37 °C (assay at) [Hepatovirus A, Human rhinovirus sp.]
Names used: HAV 3C protease [Hepatovirus A]; HAV 3Cpro [Hepatovirus A]; HRV 3C protease [Human rhinovirus sp.]; HRV 3Cpro [Human rhinovirus sp.]; picornaviral 3C protease [Human rhinovirus sp.]

Fernandes, M.H.V.; Maggioli, M.F.; Otta, J.; Joshi, L.R.; Lawson, S.; Diel, D.G. Senecavirus A 3C protease mediates host cell apoptosis late in infection (2019), Front. Immunol., 10, 363 .
Organisms: Senecavirus A
Protein: SVA
Natural substrates and products: NF-kappaB-p65 activation by SVA 3Cpro. NF-kappaB-p65 cleavage occurs at the caspase cleavage site (444LQFDTDED), suggesting that cleavage of NF-kappaB-p65 is mediated by caspases and not by the direct action of SVA 3Cpro. While expression of wild-type SVA 3Cpro results in activation of Casp-3 and cleavage of NF-kappaB-p65, expression of the 3Cpro catalytic-dead mutants H47D or C159R does not lead to Casp-3 activation nor to NF-kappaB-p65 cleavage
Function: metabolism (while cleavage of NF-kB-p65 is secondary to caspase activation, the proteolytic activity of SVA 3Cpro is essential for induction of apoptosis. Expression of SVA 3Cpro is associated with apoptosis and cleavage of NF-kappaB-p65. While expression of 3Cpro does not affect expression levels of the upstream NF-kappaB kinases (IKKalpha, IKKbeta), a marked decrease in the levels of IkappaB-alpha and NF-kappaB-p65 are observed in 3Cpro expressing cells); physiological function (activity of SVA 3Cpro is essential for induction of apoptosis. SVA induces apoptosis, presumably, as a mechanism to facilitate virus release and/or spread from infected cells. During infection SVA induces activation of NF-kappaB, as evidenced by nuclear translocation of NF-kappaB-p65 and NF-kappaB-mediated transcription, late in infection a cleaved product corresponding to the C-terminus of NF-kappaB-p65 is detected in infected cells, resulting in lower NF-kappaB transcriptional activity. NF-kappaB seems to play an essential role in protecting host cells from picornavirus-induced apoptosis. Late induction of apoptosis seems essential for SVA infection cycle. While expression of wild-type SVA 3Cpro results in activation of Casp-3 and cleavage of NF-kappaB-p65, expression of the 3Cpro catalytic-dead mutants H47D or C159R does not lead to Casp-3 activation nor to NF-kappaB-p65 cleavage. But NF-kappaB-p65 cleavage occurs at the caspase cleavage site (444LQFDTDED), suggesting that cleavage of NF-kappaB-p65 is mediated by caspases and not by the direct action of SVA 3Cpro)
Variants: C159R (site-directed mutagenesis, inactive mutant); H47D (site-directed mutagenesis, inactive mutant); while expression of wild-type SVA 3Cpro results in activation of Casp-3 and cleavage of NF-kappaB-p65, expression of the 3Cpro catalytic-dead mutants H47D or C159R does not lead to Casp-3 activation nor to NF-kappaB-p65 cleavage
Names used: Senecavirus A 3C protease; SVA 3Cpro

Xie, L.; Lu, B.; Zheng, Z.; Miao, Y.; Liu, Y.; Zhang, Y.; Zheng, C.; Ke, X.; Hu, Q.; Wang, H. The 3C protease of enterovirus A71 counteracts the activity of host zinc-finger antiviral protein (ZAP) (2018), J. Gen. Virol., 99, 73-85 .
Organisms: Enterovirus A71
Protein: EV-A71
Natural substrates and products: host zinc-finger antiviral protein + H2O -> ? (cleavage specifically at Gln369, ZAP cleavage is dependent on its amino acid pair Q369 and G370)
Substrates and products: no activity with Q369A ZAP mutant
Inhibitors (-): no inhibition by benzyloxycarbonyl-VAD-(O-methyl)-fluoromethylketone
Function: metabolism (the 3C protease of enterovirus A71 counteracts the activity of host zinc-finger antiviral protein (ZAP or PARP13/ZC3HAV1). EV-A71 infection upregulates ZAP mRNA in RD and HeLa cells. Moreover, ZAP overexpression renders 293T cells resistant to EV-A71 infection, whereas siRNA-mediated depletion of endogenous ZAP enhances EV-A71 infection. The EV-A71 infection stimulates site-specific proteolysis of two ZAP isoforms, leading to the accumulation of a 40 kDa N-terminal ZAP fragment in virus-infected cells. The 3C protease (3Cpro) of EV-A71 mediates ZAP cleavage, which requires protease activity. Furthermore, ZAP variants with single amino acid substitutions at Gln369 are resistant to 3Cpro cleavage, implying that Gln369 is the sole cleavage site in ZAP. Although ZAP overexpression inhibits EV-A71 replication, the cleaved ZAP fragments do not show this effect. An equilibrium between ZAP and enterovirus 3Cpro controls viral infection); physiological function (the 3C protease (3Cpro) of EV-A71 mediates ZAP cleavage, which requires protease activity. The viral 3Cpro mediated ZAP cleavage may represent a mechanism to escape host antiviral responses)
Source tissue: ZAP is passaged in HeLa and RD cells
Cloning: recombinant expression of FLAG-tagged enzyme in HEK-293T cells
Names used: 3C protease; 3Cpro

Walker, E.; Jensen, L.; Croft, S.; Wei, K.; Fulcher, A.J.; Jans, D.A.; Ghildyal, R. Rhinovirus 16 2A protease affects nuclear localization of 3CD during infection (2016), J. Virol., 90, 11032-11042 .
Organisms: rhinovirus A16
Protein: HRV-A16
Function: physiological function (the human rhinovirus (HRV) 3C and 2A proteases (3Cpro and 2Apro, respectively) are critical in HRV infection, as they are required for viral polyprotein processing as well as proteolysing key host factors to facilitate virus replication. Temporal activities of 2Apro and 3CD/3Cpro activities in HRV serotype16 infection)
Localisation: early in infection, 3Cpro is present as its precursor 3CD, which is found in the nucleus as well as the cytoplasm. Enzyme 2Apro activity (EC 3.4.22.29) is required for 3CD nuclear localization. Nuclear localization of 3CD correlates with 2Apro activity and not 3Cpro activity, which is observed only later in infection. 3Cpro is located in the cytoplasm and the nucleus, whereas 3CD and 3D are localized predominantly in the cytoplasm, implying that 3D lacks nuclear targeting ability and that 3Cpro activity within 3CD is not sufficient to allow the larger protein into the nucleus. The activity of both 2Apro and 3Cpro is required for 3CD entry into the nucleus
Source tissue: the virus is propagated in Ohio-HeLa cells and COS-7 cells
Post-translational modification: proteolytic modification (3Cpro precursor 3CD)
Variants: K22A/K24A (PCR-based site-directed mutagenesis is performed to mutate the lysine residues in the putative NLS in 3Dpol to generate GFP-3CDucNLSm. Uncleavable 3CD is unable to target GFP to the nucleus); an additional form of 3CD that cannot be cleaved due to inactivation of the 3Cpro is generated (GFP-3CinacD). The mutant is mutated to the putative NLS in 3Dpol to generate GFP-3CinacD-NLSm. Uncleavable 3CD is unable to target GFP to the nucleus; Q183A/G184A (site-directed mutagenesis of the cleavage site, the P1 and P1' residues are mutated to alanine)
Cloning: recombinant expression of wild-type and mutant GFP-tagged or mCherry-tagged enzymes in Escherichia coli and in COS-7 cells
Names used: 3C protease; 3Cpro; HRV 3C protease

Visser, L.J.; Langereis, M.A.; Rabouw, H.H.; Wahedi, M.; Muntjewerff, E.M.; de Groot, R.J.; van Kuppeveld, F.J.M. Essential role of enterovirus 2A protease in counteracting stress granule formation and the induction of type I Interferon (2019), J. Virol., 93, e00222-19 .
Organisms: Coxsackievirus A21, Coxsackievirus B3, Enterovirus A71, Enterovirus D68
Protein: CV-A21 [Coxsackievirus A21]; CV-B3 [Coxsackievirus B3]; EV-A71 [Enterovirus A71]; EV-D68 [Enterovirus D68]
Substrates and products: no activity with cellular protein MAVS [Coxsackievirus B3, Enterovirus A71, Enterovirus D68, Coxsackievirus A21]
Function: metabolism (during enterovirus infection, several signaling molecules in the RLR pathway have been suggested to be cleaved by 2Apro and 3Cpro (EC 3.4.22.28). 2Apro is the viral protease responsible for cleaving MAVS. Addition of recombinant 2Apro, but not 3Cpro, to cell lysates results in the appearance of MAVS cleavage products of the same size as those observed in infected cells. These cleavage products are also observed when 2Apro, but not 3Cpro, is expressed by a recombinant encephalomyocarditis virus (EMCV), a picornavirus that by itself does not cleave components of the RLR pathway. 3Cpro, when expressed by a recombinant EMCV, fails to cleave the cellular protein MAVS. Enterovirus enzyme 2Apro, but not 3Cpro, suppresses the induction of IFN-alpha/beta gene transcription in HeLa cells) [Coxsackievirus B3]; physiological function (enterovirus 3Cpro plays a key role in inhibiting innate antiviral cellular responses. During enterovirus infection, several signaling molecules in the RLR pathway have been suggested to be cleaved by 2Apro and 3Cpro (EC 3.4.22.28). Enterovirus enzyme 2Apro, but not 3Cpro, suppresses the induction of IFN-alpha/beta gene transcription in HeLa cells) [Enterovirus A71, Enterovirus D68, Coxsackievirus A21]
Source tissue: the virus is propagated in HeLa R19 cells [Coxsackievirus B3, Enterovirus A71, Enterovirus D68, Coxsackievirus A21]
Names used: 3C protease [Coxsackievirus B3, Enterovirus A71, Enterovirus D68, Coxsackievirus A21]; 3Cpro [Coxsackievirus B3, Enterovirus A71, Enterovirus D68, Coxsackievirus A21]; enterovirus 3C protease [Coxsackievirus B3, Enterovirus A71, Enterovirus D68, Coxsackievirus A21]